Testosterone enanthate and estradiol valerate
KEGG drug D04454
Also called: Primodian (TN)

Properties
* Component: Testosterone enanthate, Estradiol valerate

Efficacy
* Replenisher (hormone)

Class
* Musculo-skeletal system agent
* DG03232  Osteoporosis agent

Classification
* Anatomical Therapeutic Chemical (ATC) classification > G GENITO URINARY SYSTEM AND SEX HORMONES > G03 SEX HORMONES AND MODULATORS OF THE GENITAL SYSTEM > G03E ANDROGENS AND FEMALE SEX HORMONES IN COMBINATION > G03EA Androgens and estrogens > G03EA02 Testosterone and estrogen
* Therapeutic category of drugs in Japan > 2  Agents affecting individual organs > 24  Hormones > 248  Mixed hormone preparations > 2481  Androgens and estrogens
* Drug groups > Musculo-skeletal system agent > DG03232  Osteoporosis agent
* Drug classes > Musculo-skeletal system agent > DG03232  Osteoporosis agent

Comment
* Therapeutic category: 2481
* ATC code: G03EA02
* Product: D04454<JP>

Cross-references
* PubChem: 17398111
